Integrative regulation of physiology by histone deacetylase 3
Integrative regulation of physiology by histone deacetylase 3. Matthew J. Emmett, et al. Nat Rev Mol Cell Biol. 2019 Feb;20(2):102-115. PMC6347506, F6

a | Histone deacetylase 3 (HDAC3) regulates the differentiation of lung epithelial cells through repression of the Dlk1-Dio3 and miR-17–92 microRNA (miRNA) clusters. Increased expression of miRNAs represses genes in the transforming growth factor-β (TGFβ) signalling pathway, leading to defective extracellular matrix formation and failure of alveolar cell spreading. Defects in cell spreading and flattening impair lung sacculation and aίveoίogenesis. b | In intestinal epithelial cells (IECs), HDAC3 is required for maintenance of the epithelial barrier that separates the gut lumen from the systemic circulation, ensures Paneth cell survival, controls cell proliferation and protects against enteric bacteria. HDAC3 in IECs prevents enteric infection by signalling to intraepithelial CD8+ T lymphocytes (IELs) to mount a protective interferon-γ (IFNγ) immune response. c | Late in the day, at pre-dusk hours (Zeitgeber time (ZT) 10–12), HDAC3 and REV-ERBα repress branched-chain amino acid (BCAA) catabolism and the purine nucleotide cycle (PNC) pathway through repression of branched-chain amino acid aminotransferase, mitochondrial (BCAT2) and AMP deaminase 3 (AMPD3), respectively, to promote glucose utilization during the upcoming feeding cycle when glucose supply is abundant. At pre-dawn hours (ZT 22–24), when REV-ERBα and HDAC3 do not bind, increased BCAT2 and AMPD3 expression promotes the utilization of protein and lipid fuels over glucose to supply metabolic intermediates to the tricarboxylic acid (TCA) cycle. Muscle utilization of protein and lipid fuels during periods of daily fasting preserves glucose supplies for the brain and other vital organs. Ac, acetyl group; GPS2, G protein pathway suppressor 2; IL-18, interίeukin-18; NCoR, nuclear receptor co-repressor 1; NR, nuclear receptor; RORE, ROR response element; SMRT, silencing mediator of retinoic acid and thyroid hormone receptor; TBL1X, transducin β-like 1, X-linked; TBL1XR1, TBL1-reίated protein 1; TF, transcription factor.

Candidate Homo sapiens genes, from OCR of the figure and alias matching: HDAC3, GPS2, TBL1XR1, TBL1X, TF, IFNG, BCAT2, AMPD3
